Pathway figure: Positive and negative regulations in the Ras/cAMP/PKA pathway
Paper: The role of feedback control mechanisms on the establishment of oscillatory regimes in the Ras/cAMP/PKA pathway in S. cerevisiae. Daniela Besozzi, et al. EURASIP J Bioinform Syst Biol. 2012;2012(1):10-10. PMC3479052, F1

Caption: Positive and negative regulations in the Ras/cAMP/PKA pathway. The diagram shows the logical relationships among the principal components of the Ras/cAMP/PKA pathway. The switch cycle of Ras2 protein between its inactive state (Ras2-GDP) and active state (Ras2-GTP) is regulated by the activity of Cdc25 (a) and Ira2 (b). The intracellular ratio of GTP and GDP also contributes to the regulation of the activity of Ras proteins (a), since Cdc25 stimulates the exchange of these nucleotides on Ras according to their relative concentration. Ras2-GTP controls the activity of the adenylate cyclase Cyr1 (c), which mediates the synthesis of the second messenger cAMP (d). cAMP activates PKA (e) by binding to its regulatory subunits and releasing its catalytic subunits. The degradation of cAMP is governed by Pde1 (i) and Pde2 (j), which constitute a major negative feedback in this pathway, as they both contribute to decrease the intracellular level of the second messenger. The active form of PKA exerts three main regulations in this pathway through the phosphorylation of different components: a positive regulation of Pde1 (h) and of Ira2 (g), and a negative regulation of Cdc25 (f). Since the increased activity of the phosphorylated forms of both Pde1 and Ira2 result in switching off the signal—that is, they both contribute to reducing the intracellular level of cAMP—due either to a faster degradation of cAMP by Pde1 (i) or to a diminished fraction of active Ras2 by Ira2 proteins (b), these two positive regulations actually have the effect of a negative feedback control on the whole pathway. The negative regulation of Cdc25 by PKA results in a partial inactivation of the GEF activity (a), and thus a reduced activation of the Ras2 protein, which results in a decreased activity of the adenylate cyclase and therefore contributes to lowering the cAMP level.
